RHEA:80471: 2-hydroxylamino-4,6-dinitrotoluene + UDP-alpha-D-glucose = 2-hydroxylamino-4,6-dinitrotoluene-O-beta-D-glucoside + UDP + H(+)

Left side:
- 2-hydroxylamino-4,6-dinitrotoluene: CHEBI:19644; formula C7H7N3O5, charge 0; SMILES Cc1c(NO)cc([N+](=O)[O-])cc1[N+](=O)[O-]
- UDP-alpha-D-glucose [UDP-α-D-glucose(2−)]: CHEBI:58885; formula C15H22N2O17P2, charge -2; SMILES O=c1ccn([C@@H]2O[C@H](COP(=O)([O-])OP(=O)([O-])O[C@H]3O[C@H](CO)[C@@H](O)[C@H](O)[C@H]3O)[C@@H](O)[C@H]2O)c(=O)[nH]1
Right side:
- 2-hydroxylamino-4,6-dinitrotoluene-O-beta-D-glucoside [2-hydroxylamino-4,6-dinitrotoluene-O-β-D-glucoside]: CHEBI:231521; formula C13H17N3O10, charge 0; SMILES Cc1c(NO[C@@H]2O[C@H](CO)[C@@H](O)[C@H](O)[C@H]2O)cc([N+](=O)[O-])cc1[N+](=O)[O-]
- UDP [UDP(3−)]: CHEBI:58223; formula C9H11N2O12P2, charge -3; SMILES O=c1ccn([C@@H]2O[C@H](COP(=O)([O-])OP(=O)([O-])[O-])[C@@H](O)[C@H]2O)c(=O)[nH]1
- H(+) [hydron]: CHEBI:15378; formula H, charge 1; SMILES [H+]
Reaction SMILES (left to right): CC1=C([N+](=O)[O-])C=C([N+](=O)[O-])C=C1NO.O=C1C=CN([C@@H]2O[C@H](COP(=O)([O-])OP(=O)([O-])O[C@H]3O[C@H](CO)[C@@H](O)[C@H](O)[C@H]3O)[C@@H](O)[C@H]2O)C(=O)N1>>CC1=C([N+](=O)[O-])C=C([N+](=O)[O-])C=C1NO[C@@H]1O[C@H](CO)[C@@H](O)[C@H](O)[C@H]1O.O=C1C=CN([C@@H]2O[C@H](COP(=O)([O-])OP(=O)([O-])[O-])[C@@H](O)[C@H]2O)C(=O)N1.[H+]
Status: approved, chemically balanced.
Cross-references: MetaCyc RXN-9743

Literature: PMID:18702669
